D-Alanine metabolism

6 reactions in ModelSEED biochemistry, ordered through shared intermediates.

1. alanine racemase (rxn00283): L-Alanine <=> D-Alanine. EC 5.1.1.1; dG'0 -0.0 +/- 0.1 kcal/mol (openTECR)
2. D-Alanine:2-oxoglutarate aminotransferase (rxn00849): 2-Oxoglutarate + D-Alanine <=> Pyruvate + D-Glutamate. EC 2.6.1.21; dG'0 0.3 +/- 0.0 kcal/mol (openTECR)
3. D-alanine:2-oxo acid aminotransferase (rxn05982): Pyruvate + D-Amino acid <=> D-Alanine + 2-Oxo acid. EC 2.6.1.21
4. D-alanine:D-alanine ligase (ADP-forming) (rxn00851): ATP + 2 D-Alanine <=> ADP + Phosphate + H+ + Ala-Ala. EC 6.3.2.4
5. D-Alanine:poly(ribitol phosphate) ligase (AMP-forming) (rxn06227): ATP + D-Alanine + (Ribitol phosphate)n <=> PPi + AMP + O-D-Alanyl-poly(ribitol phosphate). EC 6.1.1.13
6. D-Alanine:alanyl-poly(glycerolphosphate) ligase (ADP-forming) (rxn06669): ATP + D-Alanine + (D-Ala1->2Gro-1-P)n <=> ADP + Phosphate + H+ + D-Alanyl-alanyl-poly(glycerolphosphate). EC 6.3.2.16